One subsystem of iEK1008, a genome-scale metabolic model of Mycobacterium tuberculosis H37Rv: 4 reactions and 6 genes.

reaction | equation | compartment | EC | gene rule | PMID
4 carboxymuconolactone decarboxylase | 4-Carboxymuconolactone → 5-Oxo-4,5-dihydrofuran-2-acetate + CO2 + H+ | cytosol | 4.1.1.44 | Rv0771 or Rv0464c | -
Carboxylic acid dissociation | CO2 + H2O ⇌ Carbonic acid | cytosol | - | Rv3273 or canB or canA | -
HCO3 equilibration reaction | CO2 + H2O ⇌ H+ + Bicarbonate | cytosol | 4.2.1.1 | canB or canA or Rv3273 | -
Nucleoside-triphosphatase (GTP) | GTP + H2O → GDP + H+ + Phosphate | cytosol | 3.6.1.5, 3.6.5.5, 3.6.1.15, 3.6.5.3, 3.6.5.1, 3.6.5.2, 3.6.5.6, 3.6.5.4 | fusA1 | -

Subsystem: Miscellaneous